Pathway: N(7)-methylguanine-tRNA biosynthesis
Organism: Ectopseudomonas mendocina (strain ymp) (Pseudomonas mendocina)

Class: tRNA modification

Member: tRNA (guanine-N(7)-)-methyltransferase, gene trmB (Pmen_4166), UniProt A4XZZ7, EC 2.1.1.33
  guanosine(46) in tRNA + S-adenosyl-L-methionine = N(7)-methylguanosine(46) in tRNA + S-adenosyl-L-homocysteine [RHEA:42708]
  Function: Catalyzes the formation of N(7)-methylguanine at position 46 (m7G46) in tRNA.
  Evidence for the pathway: by sequence model
